Pathway figure: Main mechanisms by which taurine protects the retina to reduce visual fatigue
Paper: Taurine: A Source and Application for the Relief of Visual Fatigue. Hao Duan, et al. Nutrients. 2023 Apr;15(8). PMC10142897, F3

Caption: The main mechanisms by which taurine protects the retina to reduce visual fatigue. Taurine protects photoreceptor cells, RGC and EPE cells from damage caused by oxidative stress, inflammation, apoptosis and ocular neurotoxicity through various pathways (reducing adverse effects or promoting beneficial effects), thereby reducing visual fatigue.
